Curated chemical-gene interactions, Comparative Toxicogenomics Database
Organism: Oncorhynchus mykiss

Effects on cell and tissue processes:
- [Endocrine Disruptors co-treated with the compound] results in increased cell death, in Gonads, Cell Line (PMID 22718253)
- [Endocrine Disruptors co-treated with the compound] results in decreased cell growth, in Gonads, Cell Line (PMID 22718253)

Compound: Pharmaceutical Solutions (MeSH D019999)
